# DAB complex

Organism: Homo sapiens
Source: CORUM
Purification: chromatography technology
Reference: PMID 2247058

DAB is a multiprotein complex consisting of TFIID complex, TFIIA complex and TFIIB.

Subunits (16):
- GTF2A1 (general transcription factor IIA subunit 1): Transcription initiation factor IIA subunit 1
- GTF2A2 (general transcription factor IIA subunit 2): Transcription initiation factor IIA subunit 2
- GTF2B (general transcription factor IIB): Transcription initiation factor IIB
- TAF1 (TATA-box binding protein associated factor 1): Transcription initiation factor TFIID subunit 1
- TAF10 (TATA-box binding protein associated factor 10): Transcription initiation factor TFIID subunit 10
- TAF11 (TATA-box binding protein associated factor 11): Transcription initiation factor TFIID subunit 11
- TAF12 (TATA-box binding protein associated factor 12): Transcription initiation factor TFIID subunit 12
- TAF13 (TATA-box binding protein associated factor 13): Transcription initiation factor TFIID subunit 13
- TAF2 (TATA-box binding protein associated factor 2): Transcription initiation factor TFIID subunit 2
- TAF3 (TATA-box binding protein associated factor 3): Transcription initiation factor TFIID subunit 3
- TAF4 (TATA-box binding protein associated factor 4): Transcription initiation factor TFIID subunit 4
- TAF5 (TATA-box binding protein associated factor 5): Transcription initiation factor TFIID subunit 5
- TAF6 (TATA-box binding protein associated factor 6): Transcription initiation factor TFIID subunit 6
- TAF7 (TATA-box binding protein associated factor 7): Transcription initiation factor TFIID subunit 7
- TAF9 (TATA-box binding protein associated factor 9): Transcription initiation factor TFIID subunit 9
- TBP (TATA-box binding protein): TATA-box-binding protein

Synonyms: TFIID-TFIIA-TFIIB complex
Functions: DNA binding; nucleus; DNA-templated transcription initiation; regulation of DNA-templated transcription; regulation of RNA biosynthetic process
